Organism: Rickettsia bellii (strain OSU 85-389)

Sub-pathway: succinate from succinyl-CoA (ligase route)
Step 1 of 1: Succinate--CoA ligase [ADP-forming] subunit beta, gene sucC (A1I_01105), UniProt A8GUV0, EC 6.2.1.5
  succinyl-CoA + ADP + phosphate => succinate + ATP + CoA [RHEA:17661]
  succinyl-CoA + GDP + phosphate => GTP + succinate + CoA [RHEA:22120]
  Cofactors: Mg(2+)
  Function: Succinyl-CoA synthetase functions in the citric acid cycle (TCA), coupling the hydrolysis of succinyl-CoA to the synthesis of either ATP or GTP and thus represents the only step of substrate-level phosphorylation in the TCA. The beta subunit provides nucleotide specificity of the enzyme and binds the substrate succinate, while the binding sites for coenzyme A and phosphate are found in the alpha subunit.
  Evidence for the pathway: by sequence model

Pathway: tricarboxylic acid cycle (carbohydrate metabolism) in Rickettsia bellii (strain OSU 85-389).
